Prifetrastat (USAN)
KEGG drug D12983

Properties
* Formula: C19H18N4O5S
* Exact mass: 414.0998
* Mol weight: 414.44

Efficacy
* Antineoplastic, Histone lysine acetyltransferase inhibitor

Targets
* KAT6A
* KAT6B

Pathways of the targets
* Signaling pathways regulating pluripotency of stem cells (hsa04550)

Classification
* Target-based classification of drugs > Enzymes > Transferases (EC2) > Acyltransferases > KAT6A
* Target-based classification of drugs > Enzymes > Transferases (EC2) > Acyltransferases > KAT6B

Cross-references
* CAS: 2569008-99-5
* PubChem: 504099499
